3-deoxy-D-manno-octulosonate 8-phosphate synthase (2-dehydro-3-deoxyphosphooctonate aldolase, kdsA, UniProt Q02RA8)

Organism: Pseudomonas aeruginosa UCBPP-PA14
EC: 2.5.1.55
Copies in the complex: 4

Reactions catalysed
D-Arabinose 5-phosphate + Phosphoenolpyruvic acid + Water => Phosphate + 3-deoxy-D-manno-octulosonate 8-phosphate